# Dooku1
Type: synthetic organic

Targets:
- Piezo1 [PIEZO1] (inhibitor, inhibition; pIC50 5.9; human; PMID 29498036)
- Piezo1 [PIEZO1] (inhibitor, inhibition; pIC50 5.8; human; PMID 29498036)